Changes of DEGs and DAMs in metabolic pathway of phenylpropanoid biosynthesis of Chinese olive under sunburn stress
Transcriptomic and Metabolomic Analysis Reveals the Potential Roles of Polyphenols and Flavonoids in Response to Sunburn Stress in Chinese Olive (Canarium album). Yu Long, et al. Plants (Basel). 2024 Sep;13(17). PMC11397064, F4

Changes of DEGs and DAMs in metabolic pathway of phenylpropanoid biosynthesis of Chinese olive under sunburn stress. The pathway of phenylpropanoid biosynthesis referring to the KEGG database (https://www.kegg.jp/kegg-bin/show_pathway?map00940) (accessed on 28 August 2023) [20]. Orange and blue colors indicate high and low expression levels of DEGs, while red and green colors represent the up- and down-accumulation of DAMs, respectively. No color indicates no significant change. Squares, circles, and triangles represent the comparisons of CK vs. MSI, CK vs. SSI, and MSI vs. SSI, respectively

Candidate Homo sapiens genes, from OCR of the figure and alias matching: PAM, LRIT1, SHCBP1, COMT, CAD, DFFB, ACOD1
